Ibuprofen
Oncorhynchus mykiss, Comparative Toxicogenomics Database, MeSH D007052

Ibuprofen affects the expression of protein:
- HSP70B (PMID 17210191)

Interactions in context:
- Ibuprofen inhibits the reaction [POMC protein results in increased abundance of Hydrocortisone] (PMID 16551645)
